A KEGG ortholog group

[Pathways]
* mTOR signaling pathway (map04150)
* Integrated stress response (ISR) signaling pathway (map04156)

[Functional classification]
* KEGG Orthology (KO) > Brite Hierarchies > Protein families: genetic information processing > Membrane trafficking
* Membrane trafficking > Endocytosis > Clathrin-mediated endocytosis > Receptor tyrosine kinase (RTK) adaptor proteins

This ortholog is growth factor receptor-bound protein 10.
KEGG ortholog K20064
Symbol: GRB10

[Genes in model organisms]
* Homo sapiens (human): GRB10
* Mus musculus (house mouse): Grb10
* Rattus norvegicus (rat): Grb10
* Danio rerio (zebrafish): grb10a, grb10b

[Cross-references]
* GO: 0005070 0005158

[References]
* Wick KR et al. Grb10 inhibits insulin-stimulated insulin receptor substrate (IRS)-phosphatidylinositol 3-kinase/Akt signaling pathway by disrupting the association of IRS-1/IRS-2 with the insulin receptor. J Biol Chem 278:8460-7 (2003) doi:10.1074/jbc.M208518200
* Dong LQ et al. Cloning, chromosome localization, expression, and characterization of an Src homology 2 and pleckstrin homology domain-containing insulin receptor binding protein hGrb10gamma. J Biol Chem 272:29104-12 (1997) PMID:9360986
